Functional roles, each with the reactions it catalyses.

Sucrose phosphorylase (EC 2.4.1.7)
  rxn00577: Phosphate + Sucrose <=> D-Fructose + Glucose-1-phosphate
Fructokinase (EC 2.7.1.4)
  rxn00547: ATP + D-Fructose <=> ADP + H+ + D-fructose-6-phosphate
Sucrose-6-phosphate hydrolase (EC 3.2.1.B3)
  rxn01737: H2O + Melitose => D-Fructose + Melibiose
  rxn02760: H2O + 6-Phosphosucrose => D-glucose-6-phosphate + D-Fructose
PTS system, sucrose-specific IIB component (EC 2.7.1.69)
  rxn05655: Phosphoenolpyruvate [inside] + Sucrose [outside] <=> Pyruvate [inside] + 6-Phosphosucrose [inside]
PTS system, sucrose-specific IIC component (EC 2.7.1.69)
  rxn05655: Phosphoenolpyruvate [inside] + Sucrose [outside] <=> Pyruvate [inside] + 6-Phosphosucrose [inside]

These steps belong to the SEED subsystem Sucrose utilization.
Class: Carbohydrates > Di- and oligosaccharides